Model of the potential signaling pathway of NO in C
Gene expression profile indicates involvement of NO in Camellia sinensis pollen tube growth at low temperature. Junting Pan, et al. BMC Genomics. 2016;17:809. PMC5070194, F8

Model of the potential signaling pathway of NO in C. sinensis pollen tube response to low temperature. This summarized model was based on the results reported by Wang et al. [] and Lyzenga ea al. []. Plant hormone signaling pathways (ABA, BRs, ET and auxin) respond to pollen germination and tube elongation at low temperature, and then TFs (MYB, ZFP, CAMTA and MADS-box) modulated relevant proteins expression. Moreover, the UPS (E3s, 26S proteasome, U-box and BTB/POZ) probably involves in affecting pollen germination and tube growth in response to low-temperature stress by modulating the activity, localization or stability of different proteins. Additionally, Ca2+ gradient, vesicle polarized trafficking as well as cell wall biosynthesis might participate in pollen tube elongation under low-temperature stress through the NO signaling pathway by CAMTA, PI4K and COBRA-like
